Organism: Pseudomonas aeruginosa PAO1
Location: Cytoplasmic
General function: glycolate biosynthetic process, metabolic process
Specific function: hydrolase activity, phosphoglycolate phosphatase activity

Reactions:
2-phosphoglycolate + H2O => glycolate + phosphate

Gene Ontology:
Function: hydrolase activity; phosphoglycolate phosphatase activity
Process: glycolate biosynthetic process; metabolic process

Protein: probable phosphoglycolate phosphatase (PA0608); also called gph